Organism: Homo sapiens
Source: PhosphoSitePlus regulatory sites

Modified sites with a known effect (1):
- T4827 phosphorylation: DSFASDStQDYLTGH | function: molecular association, regulation; ubiquitination | protein binding: RNF8 (induced) | PMID 20023648; 22508508

Protein: HERC2 (HECT and RLD domain containing E3 ubiquitin protein ligase 2)
Protein type: EC 6.3.2.-; EC 6.3.2.19; Ligase; Mitochondrial; UBIQUITIN LIGASE; Ubiquitin conjugating system; Ubiquitin ligase
UniProt: O95714
